# Phosphatidylinositol-4,5-bisphosphate 3-kinase catalytic subunit alpha isoform (Phosphatidylinositol 4-kinase PIK1, PIK1, UniProt P39104)

Organism: Saccharomyces cerevisiae S288C
EC: 2.7.1.67

## Function
Acts on phosphatidylinositol (PI) in the first committed step in the production of the second messenger inositol 1,4,5,-trisphosphate. PIK1 is part of a nuclear phosphoinositide cycle and could control cytokinesis through the actin cytoskeleton.

## Reactions catalysed
1-phosphatidyl-1D-myo-inositol 4,5-biphosphate + Adenosine triphosphate => Phosphatidylinositol-3,4,5-trisphosphate + Adenosine diphosphate
Phosphatidylinositol-3,4,5-trisphosphate + Adenosine diphosphate => 1-phosphatidyl-1D-myo-inositol 4,5-biphosphate + Adenosine triphosphate